En2 (MGI:MGI:95390)
Organism: Mus musculus
Type: Gene Ontology causal activity model

Annotated activities:
- En2 acts causally upstream of or within midbrain development (results in development of midbrain) [genetic interaction: PMID 15175251]
- En2 acts causally upstream of or within neuron differentiation (occurs in midbrain; results in acquisition of features of dopaminergic neuron) [genetic interaction: PMID 15175251, PMID 15340832]
- En2 acts causally upstream of or within neuron development (occurs in midbrain; results in development of dopaminergic neuron) [genetic interaction: PMID 11312297]
- En2 acts causally upstream of or within positive regulation of transcription by RNA polymerase II [direct assay: PMID 9102311]
- En2 acts causally upstream of or within neuron differentiation (occurs in midbrain; results in acquisition of features of CNS neuron (sensu Vertebrata)) [genetic interaction: PMID 15340832]
- En2 acts causally upstream of or within hindbrain development (results in development of future hindbrain) [genetic interaction: PMID 15607945]
- En2 acts causally upstream of or within neuron differentiation (occurs in future midbrain; results in acquisition of features of serotonergic neuron) [genetic interaction: PMID 15607945]